1,4-dihydroxy-6-naphthoate biosynthesis (BRENDA pathway; reactions matched in BKMS-react)

1. dehypoxanthine futalosine + S-adenosyl-L-methionine = cyclic dehypoxanthinyl futalosine + 5'-deoxyadenosine + L-methionine
   enzyme: cyclic dehypoxanthinyl futalosine synthase (EC 1.21.98.1)
   note: natural substrates
   ids: KEGG R08588; MetaCyc RXN-10620; BRENDA BR50934
2. S-adenosyl-L-methionine + 3-[(1-carboxyvinyl)oxy]benzoate + H2O = 6-amino-6-deoxyfutalosine + L-methionine + HCO3-
   enzyme: aminodeoxyfutalosine synthase (EC 2.5.1.120)
   note: natural substrates
   ids: MetaCyc RXN-15264; BRENDA BR50963
3. chorismate = 3-[(1-carboxyvinyl)oxy]benzoate + H2O
   enzyme: chorismate dehydratase (EC 4.2.1.151)
   note: natural substrates
   ids: MetaCyc RXN-12345; BRENDA BR51004
4. 6-amino-6-deoxyfutalosine + H2O = dehypoxanthine futalosine + adenine
   enzyme: methylthioadenosine nucleosidase (EC 3.2.2.16) [Arabidopsis thaliana MTN1]; futalosine hydrolase (EC 3.2.2.26); aminodeoxyfutalosine nucleosidase (EC 3.2.2.30)
   note: natural substrates
   ids: MetaCyc RXN-12346; BRENDA BR50990,BS430835
5. 6-amino-6-deoxyfutalosine + H2O = futalosine + NH3
   enzyme: aminodeoxyfutalosine deaminase (EC 3.5.4.40)
   note: natural substrates
   ids: MetaCyc RXN-14910; BRENDA BR50991
6. futalosine + H2O = dehypoxanthine futalosine + hypoxanthine
   enzyme: futalosine hydrolase (EC 3.2.2.26)
   note: natural substrates
   ids: KEGG R08587; MetaCyc RXN-9780; BRENDA BR48967
Gene names in square brackets are Swiss-Prot proteins with that EC number.